Hydroxymethylpyrimidine/phosphomethylpyrimidine kinase (thiD, PA3975); also called Hydroxymethylpyrimidine kinase, HMP kinase, Hydroxymethylpyrimidine phosphate kinase, HMP-P kinase, HMP-phosphate kinase, HMPP kinase

Organism: Pseudomonas aeruginosa PAO1
General function: Involved in phosphomethylpyrimidine kinase activity
Specific function: Catalyzes the phosphorylation of hydroxymethylpyrimidine phosphate (HMP-P) to HMP-PP, and of HMP to HMP-P. Shows no activity with pyridoxal, pyridoxamine or pyridoxine

Metabolites:
2-Methyl-4-amino-5-hydroxymethylpyrimidine diphosphate; 4-Amino-2-methyl-5-phosphomethylpyrimidine; 4-Amino-5-hydroxymethyl-2-methylpyrimidine; Adenosine triphosphate; ADP; Hydrogen ion

Gene Ontology:
Function: catalytic activity; kinase activity; phosphomethylpyrimidine kinase activity; transferase activity; transferase activity, transferring phosphorus-containing groups
Process: cellular aromatic compound metabolic process; cellular metabolic process; metabolic process; thiamin and derivative metabolic process; thiamin biosynthetic process; thiamin metabolic process